CellML model, repository ModelEngineering/ExplorerSB: Inclusion of the glucocorticoid receptor in a hypothalamic pituitary adrenal axis model reveals bistability

Publication: PMID 17300722

This particular version of the model has a pulsatile stress and recreates the shapes of the graphs in figure 5 of the paper. This CellML model runs in both COR and OpenCell. The units have been checked and they are consistent. The equations are based on the scaled set in the paper (9-12) and the concentrations of the hormones are therefore dimensionless. For this reason the CellML model doesn't quite recreate the graphs in figure 5 (where the hormones are assigned units of picomolar and nanomolar).
ABSTRACT: BACKGROUND: The body's primary stress management system is the hypothalamic pituitary adrenal (HPA) axis. The HPA axis responds to physical and mental challenge to maintain homeostasis in part by controlling the body's cortisol level. Dysregulation of the HPA axis is implicated in numerous stress-related diseases. RESULTS: We developed a structured model of the HPA axis that includes the glucocorticoid receptor (GR). This model incorporates nonlinear kinetics of pituitary GR synthesis. The nonlinear effect arises from the fact that GR homodimerizes after cortisol activation and induces its own synthesis in the pituitary. This homodimerization makes possible two stable steady states (low and high) and one unstable state of cortisol production resulting in bistability of the HPA axis. In this model, low GR concentration represents the normal steady state, and high GR concentration represents a dysregulated steady state. A short stress in the normal steady state produces a small perturbation in the GR concentration that quickly returns to normal levels. Long, repeated stress produces persistent and high GR concentration that does not return to baseline forcing the HPA axis to an alternate steady state. One consequence of increased steady state GR is reduced steady state cortisol, which has been observed in some stress related disorders such as Chronic Fatigue Syndrome (CFS). CONCLUSION: Inclusion of pituitary GR expression resulted in a biologically plausible model of HPA axis bistability and hypocortisolism. High GR concentration enhanced cortisol negative feedback on the hypothalamus and forced the HPA axis into an alternative, low cortisol state. This model can be used to explore mechanisms underlying disorders of the HPA axis.
The original paper reference is cited below:
Inclusion of the glucocorticoid receptor in a hypothalamic pituitary adrenal axis model reveals bistability, Shakti Gupta, Eric Aslakson, Brian M. Gurbaxani and Suzanne D. Vernon, 2007,Theoretical Biology and Medical Modelling, volume 4, issue 8. PubMed ID: 17300722

Component c
  values: c = 0.6
  d(c)/dtime = 1 * (1 + f) / (1 + o / ki1) - kcd * c
  f = {1 if time > 0 and time < 1 or time > 4 and time < 5 or time > 8 and time < 9 or time > 12 and time < 13 or time > 16 and time < 17; otherwise 0}
Component a
  values: a = 0.055
  d(a)/dtime = c / (1 + o * r / ki2) - kad * a
Component r
  values: r = 0.01
  d(r)/dtime = (o * r)^2 / (1 * (k + (o * r)^2)) + kcr - krd * r
Component o
  values: o = 0.055
  d(o)/dtime = 1 * (a - o)
Component reaction_constants
  values: ki1 = 0.1, ki2 = 0.1 first order rate constant, kcd = 1 first order rate constant, kad = 10 first order rate constant, k = 0.001, kcr = 0.05 first order rate constant, krd = 0.9 first order rate constant